Curated model of A. baumannii ATCC 19606 (BioModels MODEL2406250008): Arachidonic acid metabolism; rn01100 Metabolic pathways
Organism: Acinetobacter baumannii ATCC 19606 = CIP 70.34 = JCM 6841
1 reaction and 1 gene.

1. phosphatidylcholine 2-acylhydrolase (R01317), EC 3.1.1.4
   H2O + Phosphatidylcholine -> Arachidonate + 1-Acyl-sn-glycero-3-phosphocholine  (cytoplasm)
   Genes: PROKKA_02383